Pathway figure: JAK-STAT signaling pathway
Paper: 2019 Expert opinion on biological treatment use in inflammatory bowel disease management. Murat Törüner, et al. Turk J Gastroenterol. 2019 Nov;30(Suppl 4):S913-S944. PMC7372973, F3
Possible Homo sapiens genes, matched automatically to the figure's text: IFNG, IL2, IL6, IL13, JAK1, JAK2, JAK3, TYK2, STAT1, STAT5A, STAT3, STAT4

Caption: The JAK-STAT signaling pathway. JAK inhibitors are new therapeutic agents which are currently being investigated in clinical trials in IBD. First-generation JAK inhibitors (e.g., tofacitinib) target multiple JAKs, whereas second-generation JAK inhibitors (e.g., filgotinib) selectively target one JAK ().
